7,8-dihydroneopterin triphosphate biosynthesis in Thermotoga petrophila (strain ATCC BAA-488 / DSM 13995 / JCM 10881 / RKU-1)

Class: Cofactor biosynthesis

Sub-pathway: 7,8-dihydroneopterin triphosphate from GTP
Step 1 of 1: GTP cyclohydrolase FolE2, gene folE2 (Tpet_0884), UniProt A5IL29, EC 3.5.4.16
  GTP + H2O = 7,8-dihydroneopterin 3'-triphosphate + formate + H(+) [RHEA:17473]
  Function: Converts GTP to 7,8-dihydroneopterin triphosphate.
  Evidence for the pathway: by sequence model
